SMAP2 (Homo sapiens): relations recorded in Comparative Toxicogenomics Database
This database curates links between chemicals and genes. Its gene-to-gene pairs are inferred by rule, often only because both genes are linked to the same chemical, so the cited papers may not show a direct effect.

SMAP2 is affected by 17beta-estradiol [PMID 22217510]; 2,3,7,8-tetrachlorodibenzodioxine [PMID 20106945, 21632981]; 3-methylcholanthrene [PMID 20348232]; CH-223191 [PMID 28655636]; FR900359 [PMID 37730182]; Lactic Acid [PMID 30851411]; N(alpha)-methyl-L-tryptophan [PMID 31054353]; aflatoxin B1 [PMID 27153756]; all-trans-retinoic acid [PMID 20488242, 33167477]; aristolochic acid A [PMID 33212167]; benzo[a]pyrene [PMID 27901495, 32234424, 33278487]; bisphenol A [PMID 31601247]; cisplatin [PMID 27392435]; cyclosporin A [PMID 20106945, 25562108]; fulvestrant [PMID 31601247]; nickel atom [PMID 25583101]; norethisterone acetate [PMID 22217510]; ozone [PMID 35430440]; sodium arsenite [PMID 34032870]; testosterone [PMID 33359661]; tibolone [PMID 22217510]; urethane [PMID 28818685]; valproic acid [PMID 17292431, 21427059, 23179753, 25979313, 28001369].
SMAP2 is in a complex with AHR.